Caption: Xanthoxal features. (A) Scheme of the abscisic acid (ABA) biosynthesis pathway in plants. ABA synthesis proceeds from the carotenoid pathway, which starts from the precursor isopentenyl pyrophosphate (IPP), a C5 (five carbon atoms molecule), and, through β-carotene, a C40, produces epoxydic xanthophylls, such as all-trans-violaxanthin, still a C40. By isomerization, 9′-cis-neoxanthin and 9-cis-violaxanthin are further obtained, which can be oxidatively cleaved by 9-cis-epoxycarotenoid dioxygenases (NCEDs) in the first specifically committed step of ABA synthesis, resulting in the production of xanthoxal, a C15. Up to the C40 to C15 conversion, which is the rate-limiting step of ABA biosynthesis, the pathway takes place in the plastids (proplastids, in seeds). Thereafter, in the cytoplasm, ABA (still a C15) is synthesized from xanthoxal through ABA aldehyde. Double arrows indicate multiple biosynthetic steps. (B) Chemical structure of cis,trans-xanthoxal (oxygen residues are evidenced in red), the biologically active form of xanthoxal.
Paper: In Dormant Red Rice Seeds, the Inhibition of Early Seedling Growth, but Not of Germination, Requires Extracellular ABA. Alberto Gianinetti. Plants (Basel). 2022 Apr;11(8):1023. PMC9025618, F1
Pathway figure: In Dormant Red Rice Seeds, the Inhibition of Early Seedling Growth, but Not of Germination, Requires Extracellular ABA
